malealdehyde
organism not stated, Comparative Toxicogenomics Database, MeSH C015977

Interactions in context:
- [CYP2E1 protein results in increased metabolism of furan] which results in increased chemical synthesis of malealdehyde (PMID 22240984, 24183702, 35750087)

Effects on cell and tissue processes:
- malealdehyde affects cellular response to oxidative stress (PMID 24183702)
- malealdehyde affects cellular response to toxic substance (PMID 24183702)
